(5Z,8Z,11Z,14Z)-eicosatetraenoate + O2 = (8S)-hydroperoxy-(5Z,9E,11Z,14Z)-eicosatetraenoate
Rhea reaction RHEA:38675

Left side:
- (5Z,8Z,11Z,14Z)-eicosatetraenoate [arachidonate]: CHEBI:32395; formula C20H31O2, charge -1; SMILES CCCCC/C=C\C/C=C\C/C=C\C/C=C\CCCC(=O)[O-]
- O2 [dioxygen]: CHEBI:15379; formula O2, charge 0; SMILES O=O
Right side:
- (8S)-hydroperoxy-(5Z,9E,11Z,14Z)-eicosatetraenoate [8(S)-HPETE(1−)]: CHEBI:75322; formula C20H31O4, charge -1; SMILES CCCCC/C=C\C/C=C\C=C\[C@H](C/C=C\CCCC(=O)[O-])OO
Reaction SMILES (left to right): CCCCC/C=C\C/C=C\C/C=C\C/C=C\CCCC(=O)[O-].O=O>>CCCCC/C=C\C/C=C\C=C\[C@H](C/C=C\CCCC(=O)[O-])OO
Status: approved, chemically balanced.
Gene Ontology function: GO:0036403 arachidonate 8(S)-lipoxygenase activity
Cross-references: MetaCyc ARACHIDONATE-8-LIPOXYGENASE-RXN; KEGG R07053
Specific form of: (5Z,8Z,11Z,14Z)-eicosatetraenoate + O2 = 8-hydroperoxy-(5Z,9E,11Z,14Z)-eicosatetraenoate (RHEA:63284)

Enzymes curated in Swiss-Prot (5 proteins, 4 organisms):
- Homo sapiens (Human): ALOX5, Polyunsaturated fatty acid 5-lipoxygenase (P09917; physiological direction left-to-right; experimental; PMID:23246375)
- Mus musculus (Mouse): Alox8, Polyunsaturated fatty acid lipoxygenase ALOX8 (O35936; physiological direction left-to-right; experimental; PMID:10625675, PMID:10965849, PMID:15558016, PMID:16112079, PMID:16143298, PMID:9305900, PMID:27435673); Alox5, Polyunsaturated fatty acid 5-lipoxygenase (P48999; physiological direction left-to-right; experimental; PMID:23246375)
- Mesocricetus auratus (Golden hamster): ALOX5, Polyunsaturated fatty acid 5-lipoxygenase (P51399; physiological direction left-to-right; by similarity)
- Rattus norvegicus (Rat): Alox5, Polyunsaturated fatty acid 5-lipoxygenase (P12527; physiological direction left-to-right; by similarity)

Literature: PMID:15558016, PMID:2867091, PMID:10625675, PMID:16143298, PMID:40683369, PMID:10965849
